One subsystem of Published model iRS1597, a genome-scale metabolic model of Arabidopsis thaliana: 24 reactions and 38 genes.
The model file names no subsystems; reactions are grouped by the subsystem or pathway that their identifiers have in BiGG, VMH, KEGG or MetaCyc, so a group may be only a fragment of its pathway.

1. ATP:L-aspartate 4-phosphotransferase
   ADP + H+ + 4-Phospho-L-aspartate <=> ATP + L-Aspartate  (cytoplasm)
   Genes: AK-HSDH I [AT1G31230] or AK-HSDH II [AT4G19710]

2. sarcosine:oxygen oxidoreductase (demethylating)
   H2O + Oxygen + Sarcosine => H2O2 + Glycine + Formaldehyde  (cytoplasm)
   Genes: AT2G24580

3. 5,10-Methylenetetrahydrofolate:glycine hydroxymethyltransferase
   L-Serine + Tetrahydrofolate <=> H2O + Glycine + 5,10-Methylenetetrahydrofolate  (cytoplasm)
   Genes: EDA36 [AT4G13890] or SHM4 [AT4G13930]

4. L-threonine acetaldehyde-lyase (glycine-forming)
   Glycine + Acetaldehyde => L-Threonine  (cytoplasm)
   Genes: NP_563822

5. L-threonine ammonia-lyase (2-oxobutanoate-forming)
   L-Threonine => NH3 + 2-Oxobutanoate  (cytoplasm)
   Genes: OMR1 [AT3G10050]

6. L-cystathionine cysteine-lyase (deaminating; 2-oxobutanoate-forming)
   NH3 + L-Cysteine + 2-Oxobutanoate => H2O + L-Cystathionine  (cytoplasm)

7. S-aminomethyldihydrolipoylprotein:(6S)-tetrahydrofolate
   NH3 + 5,10-Methylenetetrahydrofolate + Dihydrolipoylprotein <=> Tetrahydrofolate + S-Aminomethyldihydrolipoylprotein  (cytoplasm)
   Genes: AT1G11860

8. 5,10-Methylenetetrahydrofolate:glycine hydroxymethyltransferase
   L-Serine + Tetrahydrofolate <=> H2O + Glycine + 5,10-Methylenetetrahydrofolate  (mitochondrion)
   Genes: SHM6 [AT1G22020] or SHM7 [AT1G36370] or EDA36 [AT4G13890] or SHM4 [AT4G13930] or SHM3 [AT4G32520] or SHM1 [AT4G37930]

9. D-Glycerate:NAD+ 2-oxidoreductase
   NADH + H+ + Hydroxypyruvate <=> NAD+ + D-Glycerate  (peroxisome)

10. 3-Phospho-D-glycerate:NAD+ 2-oxidoreductase
   NADH + H+ + 3-Phosphonooxypyruvate <=> NAD+ + 3-Phospho-D-glycerate  (cytoplasm)
   Genes: PGDH [AT1G17745] or AT3G19480 or EDA9 [AT4G34200]

11. ATP:L-homoserine O-phosphotransferase
   ADP + 2 H+ + O-Phospho-L-homoserine => ATP + L-Homoserine  (cytoplasm)
   Genes: HSK [AT2G17265]

12. L-Aspartate-4-semialdehyde:NADP+ oxidoreductase (phosphorylating)
   NADPH + H+ + 4-Phospho-L-aspartate <=> NADP+ + Orthophosphate + L-Aspartate 4-semialdehyde  (cytoplasm)
   Genes: AT1G14810

13. aminoacetone:oxygen oxidoreductase(deaminating)
   H2O + Oxygen + Aminoacetone => NH3 + H2O2 + Methylglyoxal  (cytoplasm)
   Genes: (AT2G42490 and AT3G43670) or AO1 [AT4G14940]

14. p-cumic alcohol:NAD+ oxidoreductase
   NADH + 2 H+ + Betaine => H2O + NAD+ + Betaine aldehyde  (cytoplasm)
   Genes: ALDH10A8 [AT1G74920] and ALDH10A9 [AT3G48170]

15. choline,reduced-ferredoxin:oxygen oxidoreductase
   H2O + Oxidized ferredoxin + Betaine aldehyde => Oxygen + Choline + Reduced ferredoxin  (cytoplasm)
   Genes: AT4G29890

16. R08558_c
   NADP+ + Choline <=> NADPH + H+ + Betaine aldehyde  (cytoplasm)
   Genes: AT1G32780 and AT5G42250 and AT1G32780

17. p-Cumic alcohol:NADP+ oxidoreductase
   NADPH + 2 H+ + Betaine => H2O + NADP+ + Betaine aldehyde  (cytoplasm)
   Genes: ALDH10A8 [AT1G74920] and ALDH10A9 [AT3G48170]

18. glycine:lipoylprotein oxidoreductase (decarboxylating and
   CO2 + S-Aminomethyldihydrolipoylprotein => Glycine + Lipoylprotein  (mitochondrion)
   Genes: GLDP2 [AT2G26080] or GLDP1 [AT4G33010]

19. dihydrolipoylprotein:NAD+ oxidoreductase
   NAD+ + Dihydrolipoylprotein => NADH + H+ + Lipoylprotein  (cytoplasm)
   Genes: LPD1 [AT3G16950] or mtLPD2 [AT3G17240]

20. 3-Phosphoserine:2-oxoglutarate aminotransferase
   L-Glutamate + 3-Phosphonooxypyruvate <=> 2-Oxoglutarate + H+ + O-Phospho-L-serine  (cytoplasm)
   Genes: AT2G17630

21. serine racemase;
   L-Serine <=> D-Serine  (cytoplasm)
   Genes: SR [AT4G11640]

22. L-serine hydro-lyase (adding homocysteine; L-cystathionine-forming)
   L-Serine + L-Homocysteine => H2O + L-Cystathionine  (cytoplasm)

23. O-phospho-L-homoserine phosphate-lyase (adding
   H2O + O-Phospho-L-homoserine => Orthophosphate + L-Threonine  (cytoplasm)
   Genes: AT1G72810 or MTO2 [AT4G29840]

24. L-serine hydro-lyase [adding 1-C-(indol-3-yl)glycerol 3-phosphate;
   L-Serine + Indoleglycerol phosphate <=> H2O + L-Tryptophan + D-Glyceraldehyde 3-phosphate  (cytoplasm)
   Genes: TSA1 [AT3G54640] or (AT4G02610 and (TSB2 [AT4G27070] and TSB1 [AT5G54810])) or TSBtype2 [AT5G38530]

Genes: AK-HSDH I, AK-HSDH II, AT2G24580, EDA36, SHM4, SHM6, SHM7, SHM3, SHM1, OMR1, PGDH, AT3G19480, EDA9, HSK, AT1G14810, AT2G42490, AT3G43670, AO1, ALDH10A8, ALDH10A9, GLDP2, GLDP1, LPD1, mtLPD2, AT1G11860, AT2G17630, AT4G29890, AT1G32780, AT5G42250, SR, AT1G72810, MTO2, TSA1, AT4G02610, TSB2, TSB1, TSBtype2, NP_563822

Subsystem: Glycine, serine and threonine metabolism